A drug

Properties
  Formula: C10H15NO2
  Exact mass: 181.1103
  Mol weight: 181.23

Efficacy
  Antihypotensive, Cardiotonic, Adrenergic receptor agonist

Targets
  ADRA1
  ADRA2
  ADRB

Pathways of the targets
  Calcium signaling pathway (hsa04020)
  cGMP-PKG signaling pathway (hsa04022)
  cAMP signaling pathway (hsa04024)
  Neuroactive ligand-receptor interaction (hsa04080)
  Adrenergic signaling in cardiomyocytes (hsa04261)
  Vascular smooth muscle contraction (hsa04270)

Class
  Cardiovascular agent
  DG01703  Cardiotonic
  DG01702  Phenethylamine cardiotonic

This drug is Etilefrine (INN).
KEGG drug D07931
Also called: Corcanfol (TN)

Classification
  Anatomical Therapeutic Chemical (ATC) classification > C CARDIOVASCULAR SYSTEM > C01 CARDIAC THERAPY > C01C CARDIAC STIMULANTS EXCL. CARDIAC GLYCOSIDES > C01CA Adrenergic and dopaminergic agents > C01CA01 Etilefrine
  Drug groups > Cardiovascular agent > DG01703  Cardiotonic > DG01702  Phenethylamine cardiotonic > DG00210  Etilefrine
  Target-based classification of drugs > G Protein-coupled receptors > Rhodopsin family > Adrenaline > ADRA1
  Target-based classification of drugs > G Protein-coupled receptors > Rhodopsin family > Adrenaline > ADRA2
  Target-based classification of drugs > G Protein-coupled receptors > Rhodopsin family > Adrenaline > ADRB

Comment
  Phenethylamine derivative
  ATC code: C01CA01
  Chemical structure group: DG00210
  Product (DG00210): D01573<JP>

Cross-references
  CAS: 709-55-7
  PubChem: 96024626
  LigandBox: D07931
  J-GLOBAL: J6.942F
